Cckbr, cholecystokinin B receptor (Macaca mulatta)

Lipid-related gene in the LIPID MAPS Proteome Database (LMP012551). Gene ID 25706. UniProt P30553.

Synonyms: Cck2r; Cholrec;
Alternate names: gastrin/cholecystokinin type B receptor; CCK-BR; CCK2-R; CCK2 receptor; CCK-B receptor; CCK(B) receptor; cholecystokinin-2 receptor;
Map Location: 1q33
Summary: Cholecystokinin was one of the first gastrointestinal peptides discovered in the mammalian brain. Cholecystokinin receptors are members of the G protein-coupled receptor superfamily, stimulating phosphatidylinositol turnover and intracellular calcium mobilization. This gene encodes a cholecystokinin receptor of the B subtype. These receptors occur throughout the central nervous system where they modulate anxiety, analgesia, arousal, and neuroleptic activity. [provided by RefSeq, Jul 2008]
KEGG pathways: Calcium signaling pathway; Gastric acid secretion; Neuroactive ligand-receptor interaction
GO function: gastrin receptor activity (ISS)
GO process: ERK1 and ERK2 cascade (IMP); apoptotic process (IMP); behavioral defense response (IMP); digestion (IEP); estrous cycle phase (IDA); histamine secretion (IMP); positive regulation of cell proliferation (ISS); positive regulation of cytosolic calcium ion concentration (ISS); positive regulation of somatostatin secretion (IMP); positive regulation of synaptic transmission (IMP); positive regulation of synaptic transmission, GABAergic (IMP); positive regulation of synaptic transmission, glutamatergic (IMP); regulation of sensory perception of pain (IMP); response to insulin (IEP)
GO component: cytoplasm (IDA); integral component of membrane (IEA); nucleus (IDA); plasma membrane (IDA)
Domains: Cholecystokinin receptor; G protein-coupled receptor, rhodopsin-like; GPCR, rhodopsin-like, 7TM; Gastrin receptor